Type XVI RTKs: DDR (collagen receptor) family
Organism: Homo sapiens
Source: scConnect, family

Members (2):
DDR1, DDR2